Pathway: L-isoleucine biosynthesis
Organism: Haemophilus influenzae (strain ATCC 51907 / DSM 11121 / KW20 / Rd)

Class: Amino-acid biosynthesis

Sub-pathway: 2-oxobutanoate from L-threonine
Step 1 of 1: L-threonine dehydratase biosynthetic IlvA, gene ilvA (HI_0738.1), UniProt P46493, EC 4.3.1.19
  L-threonine = 2-oxobutanoate + NH4(+) [RHEA:22108]
  Cofactors: pyridoxal 5'-phosphate

Sub-pathway: L-isoleucine from 2-oxobutanoate
Step 1 of 4: Acetolactate synthase small subunit, gene ilvH (HI_1584), UniProt P45260, EC 2.2.1.6
  2 pyruvate + H(+) = (2S)-2-acetolactate + CO2 [RHEA:25249]
Step 1 of 4: Acetolactate synthase large subunit, gene ilvI (HI_1585), UniProt P45261, EC 2.2.1.6
  2 pyruvate + H(+) = (2S)-2-acetolactate + CO2 [RHEA:25249]
  Cofactors: Mg(2+), thiamine diphosphate
Step 2 of 4: Ketol-acid reductoisomerase (NADP(+)), gene ilvC (HI_0682), UniProt P44822, EC 1.1.1.86
  (2R)-2,3-dihydroxy-3-methylbutanoate + NADP(+) = (2S)-2-acetolactate + NADPH + H(+) [RHEA:22068]
  (2R,3R)-2,3-dihydroxy-3-methylpentanoate + NADP(+) = (S)-2-ethyl-2-hydroxy-3-oxobutanoate + NADPH + H(+) [RHEA:13493]
  Cofactors: Mg(2+)
  Evidence for the pathway: by sequence model
Step 3 of 4: Dihydroxy-acid dehydratase, gene ilvD (HI_0738), UniProt P44851, EC 4.2.1.9
  (2R)-2,3-dihydroxy-3-methylbutanoate => 3-methyl-2-oxobutanoate + H2O [RHEA:24809]
  (2R,3R)-2,3-dihydroxy-3-methylpentanoate => (S)-3-methyl-2-oxopentanoate + H2O [RHEA:27694]
  Cofactors: [2Fe-2S] cluster, Mg(2+)
  Evidence for the pathway: by sequence model
Step 4 of 4: Branched-chain-amino-acid aminotransferase, gene ilvE (HI_1193), UniProt P54689, EC 2.6.1.42
  L-leucine + 2-oxoglutarate = 4-methyl-2-oxopentanoate + L-glutamate [RHEA:18321]
  L-isoleucine + 2-oxoglutarate = (S)-3-methyl-2-oxopentanoate + L-glutamate [RHEA:24801]
  L-valine + 2-oxoglutarate = 3-methyl-2-oxobutanoate + L-glutamate [RHEA:24813]
  Cofactors: pyridoxal 5'-phosphate
